SPECC1P1 (Homo sapiens): relations recorded in Comparative Toxicogenomics Database

SPECC1P1 is affected by S-(1,2-dichlorovinyl)-L-cysteine [PMID 35811015]; lipopolysaccharide [PMID 35811015].